Heterotrimeric GPCR signaling pathway (through G alpha q, PLC beta and ERK cascade) ( GPCR signaling (G alpha q) ) (part 2 of 14)
Source: INOH, through Pathway Commons. Organism: Homo sapiens.
The pairs below are inferred automatically from reactions and complexes. Any citations are for those, not for the pair itself. Where INOH names a whole class, such as kinases, every member is listed, tested or not.

Binary relations derived from the pathway's reactions:
- Found in complexes with one another: ADORA2A, WNT9A [PMID 14734786].
- Found in complexes with one another: ADORA2A, WNT9B [PMID 14734786].
- Found in complexes with one another: ADORA2B, GNAQ, GNB3, GNGT2 [PMID 14734786].
- Found in complexes with one another: ADORA2B, GNB5 [PMID 14734786].
- Found in complexes with one another: ADORA2B, AGT [PMID 14734786].
- Found in complexes with one another: ADORA2B, AREG [PMID 14734786].
- Found in complexes with one another: ADORA2B, AVP [PMID 14734786].
- Found in complexes with one another: ADORA2B, BDNF [PMID 14734786].
- Found in complexes with one another: ADORA2B, BMP10 [PMID 14734786].
- Found in complexes with one another: ADORA2B, BMP15 [PMID 14734786].
- Found in complexes with one another: ADORA2B, BMP2 [PMID 14734786].
- Found in complexes with one another: ADORA2B, BMP3 [PMID 14734786].
- Found in complexes with one another: ADORA2B, BMP4 [PMID 14734786].
- Found in complexes with one another: ADORA2B, BMP5 [PMID 14734786].
- Found in complexes with one another: ADORA2B, BMP6 [PMID 14734786].
- Found in complexes with one another: ADORA2B, BMP7 [PMID 14734786].
- Found in complexes with one another: ADORA2B, BMP8B [PMID 14734786].
- Found in complexes with one another: ADORA2B, BTC [PMID 14734786].
- Found in complexes with one another: ADORA2B, CALCA [PMID 14734786].
- Found in complexes with one another: ADORA2B, CALCB [PMID 14734786].
- Found in complexes with one another: ADORA2B, CCK [PMID 14734786].
- Found in complexes with one another: ADORA2B, CD40LG [PMID 14734786].
- Found in complexes with one another: ADORA2B, CD80 [PMID 14734786].
- Found in complexes with one another: ADORA2B, CD86 [PMID 14734786].
- Found in complexes with one another: ADORA2B, CGA [PMID 14734786].
- Found in complexes with one another: ADORA2B, CRH [PMID 14734786].
- Found in complexes with one another: ADORA2B, CSF2 [PMID 14734786].
- Found in complexes with one another: ADORA2B, CSF3 [PMID 14734786].
- Found in complexes with one another: ADORA2B, CXCL8 [PMID 14734786].
- Found in complexes with one another: ADORA2B, DBI [PMID 14734786].
- Found in complexes with one another: ADORA2B, DHH [PMID 14734786].
- Found in complexes with one another: ADORA2B, DLL1 [PMID 14734786].
- Found in complexes with one another: ADORA2B, DLL3 [PMID 14734786].
- Found in complexes with one another: ADORA2B, DLL4 [PMID 14734786].
- Found in complexes with one another: ADORA2B, EDN1 [PMID 14734786].
- Found in complexes with one another: ADORA2B, EDN2 [PMID 14734786].
- Found in complexes with one another: ADORA2B, EDN3 [PMID 14734786].
- Found in complexes with one another: ADORA2B, EGF [PMID 14734786].
- Found in complexes with one another: ADORA2B, EPO [PMID 14734786].
- Found in complexes with one another: ADORA2B, EREG [PMID 14734786].
- Found in complexes with one another: ADORA2B, FASLG [PMID 14734786].
- Found in complexes with one another: ADORA2B, FGF1 [PMID 14734786].
- Found in complexes with one another: ADORA2B, FGF10 [PMID 14734786].
- Found in complexes with one another: ADORA2B, FGF11 [PMID 14734786].
- Found in complexes with one another: ADORA2B, FGF13 [PMID 14734786].
- Found in complexes with one another: ADORA2B, FGF14 [PMID 14734786].
- Found in complexes with one another: ADORA2B, FGF16 [PMID 14734786].
- Found in complexes with one another: ADORA2B, FGF17 [PMID 14734786].
- Found in complexes with one another: ADORA2B, FGF18 [PMID 14734786].
- Found in complexes with one another: ADORA2B, FGF19 [PMID 14734786].
- Found in complexes with one another: ADORA2B, FGF2 [PMID 14734786].
- Found in complexes with one another: ADORA2B, FGF20 [PMID 14734786].
- Found in complexes with one another: ADORA2B, FGF21 [PMID 14734786].
- Found in complexes with one another: ADORA2B, FGF22 [PMID 14734786].
- Found in complexes with one another: ADORA2B, FGF23 [PMID 14734786].
- Found in complexes with one another: ADORA2B, FGF3 [PMID 14734786].
- Found in complexes with one another: ADORA2B, FGF4 [PMID 14734786].
- Found in complexes with one another: ADORA2B, FGF5 [PMID 14734786].
- Found in complexes with one another: ADORA2B, FGF6 [PMID 14734786].
- Found in complexes with one another: ADORA2B, FGF7 [PMID 14734786].
- Found in complexes with one another: ADORA2B, FGF8 [PMID 14734786].
- Found in complexes with one another: ADORA2B, FGF9 [PMID 14734786].
- Found in complexes with one another: ADORA2B, FSHB [PMID 14734786].
- Found in complexes with one another: ADORA2B, GAL [PMID 14734786].
- Found in complexes with one another: ADORA2B, GAST [PMID 14734786].
- Found in complexes with one another: ADORA2B, GCG [PMID 14734786].
- Found in complexes with one another: ADORA2B, GDF10 [PMID 14734786].
- Found in complexes with one another: ADORA2B, GDF11 [PMID 14734786].
- Found in complexes with one another: ADORA2B, GDF2 [PMID 14734786].
- Found in complexes with one another: ADORA2B, GDF3 [PMID 14734786].
- Found in complexes with one another: ADORA2B, GDF5 [PMID 14734786].
- Found in complexes with one another: ADORA2B, GDF6 [PMID 14734786].
- Found in complexes with one another: ADORA2B, GDF7 [PMID 14734786].
- Found in complexes with one another: ADORA2B, GDF9 [PMID 14734786].
- Found in complexes with one another: ADORA2B, GDNF [PMID 14734786].
- Found in complexes with one another: ADORA2B, GH1 [PMID 14734786].
- Found in complexes with one another: ADORA2B, GHRH [PMID 14734786].
- Found in complexes with one another: ADORA2B, GIP [PMID 14734786].
- Found in complexes with one another: ADORA2B, GNRH1 [PMID 14734786].
- Found in complexes with one another: ADORA2B, GRP [PMID 14734786].
- Found in complexes with one another: ADORA2B, HBEGF [PMID 14734786].
- Found in complexes with one another: ADORA2B, HGF [PMID 14734786].
- Found in complexes with one another: ADORA2B, IFNA1 [PMID 14734786].
- Found in complexes with one another: ADORA2B, IFNA10 [PMID 14734786].
- Found in complexes with one another: ADORA2B, IFNA13 [PMID 14734786].
- Found in complexes with one another: ADORA2B, IFNA14 [PMID 14734786].
- Found in complexes with one another: ADORA2B, IFNA16 [PMID 14734786].
- Found in complexes with one another: ADORA2B, IFNA17 [PMID 14734786].
- Found in complexes with one another: ADORA2B, IFNA2 [PMID 14734786].
- Found in complexes with one another: ADORA2B, IFNA21 [PMID 14734786].
- Found in complexes with one another: ADORA2B, IFNA4 [PMID 14734786].
- Found in complexes with one another: ADORA2B, IFNA5 [PMID 14734786].
- Found in complexes with one another: ADORA2B, IFNA6 [PMID 14734786].
- Found in complexes with one another: ADORA2B, IFNA7 [PMID 14734786].
- Found in complexes with one another: ADORA2B, IFNA8 [PMID 14734786].
- Found in complexes with one another: ADORA2B, IFNB1 [PMID 14734786].
- Found in complexes with one another: ADORA2B, IFNG [PMID 14734786].
- Found in complexes with one another: ADORA2B, IFNW1 [PMID 14734786].
- Found in complexes with one another: ADORA2B, IGF1 [PMID 14734786].
- Found in complexes with one another: ADORA2B, IGF2 [PMID 14734786].
- Found in complexes with one another: ADORA2B, IHH [PMID 14734786].
- Found in complexes with one another: ADORA2B, IL10 [PMID 14734786].
- Found in complexes with one another: ADORA2B, IL11 [PMID 14734786].
- Found in complexes with one another: ADORA2B, IL12A [PMID 14734786].
- Found in complexes with one another: ADORA2B, IL12B [PMID 14734786].
- Found in complexes with one another: ADORA2B, IL13 [PMID 14734786].
- Found in complexes with one another: ADORA2B, IL15 [PMID 14734786].
- Found in complexes with one another: ADORA2B, IL16 [PMID 14734786].
- Found in complexes with one another: ADORA2B, IL17A [PMID 14734786].
- Found in complexes with one another: ADORA2B, IL18 [PMID 14734786].
- Found in complexes with one another: ADORA2B, IL1A [PMID 14734786].
- Found in complexes with one another: ADORA2B, IL1B [PMID 14734786].
- Found in complexes with one another: ADORA2B, IL3 [PMID 14734786].
- Found in complexes with one another: ADORA2B, IL4 [PMID 14734786].
- Found in complexes with one another: ADORA2B, IL5 [PMID 14734786].
- Found in complexes with one another: ADORA2B, IL6 [PMID 14734786].
- Found in complexes with one another: ADORA2B, IL7 [PMID 14734786].
- Found in complexes with one another: ADORA2B, IL9 [PMID 14734786].
- Found in complexes with one another: ADORA2B, INHA [PMID 14734786].
- Found in complexes with one another: ADORA2B, INHBA [PMID 14734786].
- Found in complexes with one another: ADORA2B, INHBB [PMID 14734786].
- Found in complexes with one another: ADORA2B, INHBC [PMID 14734786].
- Found in complexes with one another: ADORA2B, INHBE [PMID 14734786].
- Found in complexes with one another: ADORA2B, INS [PMID 14734786].
- Found in complexes with one another: ADORA2B, JAG1 [PMID 14734786].
- Found in complexes with one another: ADORA2B, JAG2 [PMID 14734786].
- Found in complexes with one another: ADORA2B, KITLG [PMID 14734786].
- Found in complexes with one another: ADORA2B, KNG1 [PMID 14734786].
- Found in complexes with one another: ADORA2B, LEP [PMID 14734786].
- Found in complexes with one another: ADORA2B, LHB [PMID 14734786].
- Found in complexes with one another: ADORA2B, LIF [PMID 14734786].
- Found in complexes with one another: ADORA2B, LTA [PMID 14734786].
- Found in complexes with one another: ADORA2B, MLN [PMID 14734786].
- Found in complexes with one another: ADORA2B, MSTN [PMID 14734786].
- Found in complexes with one another: ADORA2B, NDP [PMID 14734786].
- Found in complexes with one another: ADORA2B, NGF [PMID 14734786].
- Found in complexes with one another: ADORA2B, NODAL [PMID 14734786].
- Found in complexes with one another: ADORA2B, NPPA [PMID 14734786].
- Found in complexes with one another: ADORA2B, NPY [PMID 14734786].
- Found in complexes with one another: ADORA2B, NRG1 [PMID 14734786].
- Found in complexes with one another: ADORA2B, NRG2 [PMID 14734786].
- Found in complexes with one another: ADORA2B, NRG3 [PMID 14734786].
- Found in complexes with one another: ADORA2B, NRG4 [PMID 14734786].
- Found in complexes with one another: ADORA2B, NTF3 [PMID 14734786].
- Found in complexes with one another: ADORA2B, NTF4 [PMID 14734786].
- Found in complexes with one another: ADORA2B, OXT [PMID 14734786].
- Found in complexes with one another: ADORA2B, PDGFA [PMID 14734786].
- Found in complexes with one another: ADORA2B, PDGFB [PMID 14734786].
- Found in complexes with one another: ADORA2B, POMC [PMID 14734786].
- Found in complexes with one another: ADORA2B, PPY [PMID 14734786].
- Found in complexes with one another: ADORA2B, PRL [PMID 14734786].
- Found in complexes with one another: ADORA2B, PRLH [PMID 14734786].
- Found in complexes with one another: ADORA2B, PYY [PMID 14734786].
- Found in complexes with one another: ADORA2B, SCT [PMID 14734786].
- Found in complexes with one another: ADORA2B, SHH [PMID 14734786].
- Found in complexes with one another: ADORA2B, SST [PMID 14734786].
- Found in complexes with one another: ADORA2B, TAC1 [PMID 14734786].
- Found in complexes with one another: ADORA2B, TAC3 [PMID 14734786].
- Found in complexes with one another: ADORA2B, TGFA [PMID 14734786].
- Found in complexes with one another: ADORA2B, TGFB1 [PMID 14734786].
- Found in complexes with one another: ADORA2B, TGFB2 [PMID 14734786].
- Found in complexes with one another: ADORA2B, TGFB3 [PMID 14734786].
- Found in complexes with one another: ADORA2B, THPO [PMID 14734786].
- Found in complexes with one another: ADORA2B, TNF [PMID 14734786].
- Found in complexes with one another: ADORA2B, TNFSF10 [PMID 14734786].
- Found in complexes with one another: ADORA2B, TRH [PMID 14734786].
- Found in complexes with one another: ADORA2B, TSHB [PMID 14734786].
- Found in complexes with one another: ADORA2B, TXLNA [PMID 14734786].
- Found in complexes with one another: ADORA2B, VEGFA [PMID 14734786].
- Found in complexes with one another: ADORA2B, VEGFB [PMID 14734786].
- Found in complexes with one another: ADORA2B, VEGFC [PMID 14734786].
- Found in complexes with one another: ADORA2B, VEGFD [PMID 14734786].
- Found in complexes with one another: ADORA2B, VIP [PMID 14734786].
- Found in complexes with one another: ADORA2B, WNT1 [PMID 14734786].
- Found in complexes with one another: ADORA2B, WNT10A [PMID 14734786].
- Found in complexes with one another: ADORA2B, WNT10B [PMID 14734786].
- Found in complexes with one another: ADORA2B, WNT11 [PMID 14734786].
- Found in complexes with one another: ADORA2B, WNT16 [PMID 14734786].
- Found in complexes with one another: ADORA2B, WNT2 [PMID 14734786].
- Found in complexes with one another: ADORA2B, WNT2B [PMID 14734786].
- Found in complexes with one another: ADORA2B, WNT3 [PMID 14734786].
- Found in complexes with one another: ADORA2B, WNT3A [PMID 14734786].
- Found in complexes with one another: ADORA2B, WNT4 [PMID 14734786].
- Found in complexes with one another: ADORA2B, WNT5A [PMID 14734786].
- Found in complexes with one another: ADORA2B, WNT5B [PMID 14734786].
- Found in complexes with one another: ADORA2B, WNT6 [PMID 14734786].
- Found in complexes with one another: ADORA2B, WNT7A [PMID 14734786].
- Found in complexes with one another: ADORA2B, WNT7B [PMID 14734786].
- Found in complexes with one another: ADORA2B, WNT8A [PMID 14734786].
- Found in complexes with one another: ADORA2B, WNT8B [PMID 14734786].
- Found in complexes with one another: ADORA2B, WNT9A [PMID 14734786].
- Found in complexes with one another: ADORA2B, WNT9B [PMID 14734786].
- Found in complexes with one another: AGTR1, GNAQ, GNB3, GNGT2 [PMID 14734786].
- Found in complexes with one another: AGTR1, GNB5 [PMID 14734786].
- Found in complexes with one another: AGT, AGTR1 [PMID 14734786].
- Found in complexes with one another: AGTR1, AREG [PMID 14734786].
- Found in complexes with one another: AGTR1, AVP [PMID 14734786].
- Found in complexes with one another: AGTR1, BDNF [PMID 14734786].
- Found in complexes with one another: AGTR1, BMP10 [PMID 14734786].
- Found in complexes with one another: AGTR1, BMP15 [PMID 14734786].
- Found in complexes with one another: AGTR1, BMP2 [PMID 14734786].
- Found in complexes with one another: AGTR1, BMP3 [PMID 14734786].
- Found in complexes with one another: AGTR1, BMP4 [PMID 14734786].
- Found in complexes with one another: AGTR1, BMP5 [PMID 14734786].
- Found in complexes with one another: AGTR1, BMP6 [PMID 14734786].
- Found in complexes with one another: AGTR1, BMP7 [PMID 14734786].
- Found in complexes with one another: AGTR1, BMP8B [PMID 14734786].
- Found in complexes with one another: AGTR1, BTC [PMID 14734786].
- Found in complexes with one another: AGTR1, CALCA [PMID 14734786].
- Found in complexes with one another: AGTR1, CALCB [PMID 14734786].
- Found in complexes with one another: AGTR1, CCK [PMID 14734786].
- Found in complexes with one another: AGTR1, CD40LG [PMID 14734786].
- Found in complexes with one another: AGTR1, CD80 [PMID 14734786].
- Found in complexes with one another: AGTR1, CD86 [PMID 14734786].
- Found in complexes with one another: AGTR1, CGA [PMID 14734786].
- Found in complexes with one another: AGTR1, CRH [PMID 14734786].
- Found in complexes with one another: AGTR1, CSF2 [PMID 14734786].
- Found in complexes with one another: AGTR1, CSF3 [PMID 14734786].
- Found in complexes with one another: AGTR1, CXCL8 [PMID 14734786].
- Found in complexes with one another: AGTR1, DBI [PMID 14734786].
- Found in complexes with one another: AGTR1, DHH [PMID 14734786].
- Found in complexes with one another: AGTR1, DLL1 [PMID 14734786].
- Found in complexes with one another: AGTR1, DLL3 [PMID 14734786].
- Found in complexes with one another: AGTR1, DLL4 [PMID 14734786].
- Found in complexes with one another: AGTR1, EDN1 [PMID 14734786].
- Found in complexes with one another: AGTR1, EDN2 [PMID 14734786].
- Found in complexes with one another: AGTR1, EDN3 [PMID 14734786].
- Found in complexes with one another: AGTR1, EGF [PMID 14734786].
- Found in complexes with one another: AGTR1, EPO [PMID 14734786].
- Found in complexes with one another: AGTR1, EREG [PMID 14734786].
- Found in complexes with one another: AGTR1, FASLG [PMID 14734786].
- Found in complexes with one another: AGTR1, FGF1 [PMID 14734786].
- Found in complexes with one another: AGTR1, FGF10 [PMID 14734786].
- Found in complexes with one another: AGTR1, FGF11 [PMID 14734786].
- Found in complexes with one another: AGTR1, FGF13 [PMID 14734786].
- Found in complexes with one another: AGTR1, FGF14 [PMID 14734786].
- Found in complexes with one another: AGTR1, FGF16 [PMID 14734786].
- Found in complexes with one another: AGTR1, FGF17 [PMID 14734786].
- Found in complexes with one another: AGTR1, FGF18 [PMID 14734786].
- Found in complexes with one another: AGTR1, FGF19 [PMID 14734786].
- Found in complexes with one another: AGTR1, FGF2 [PMID 14734786].
- Found in complexes with one another: AGTR1, FGF20 [PMID 14734786].
- Found in complexes with one another: AGTR1, FGF21 [PMID 14734786].
- Found in complexes with one another: AGTR1, FGF22 [PMID 14734786].
- Found in complexes with one another: AGTR1, FGF23 [PMID 14734786].
- Found in complexes with one another: AGTR1, FGF3 [PMID 14734786].
- Found in complexes with one another: AGTR1, FGF4 [PMID 14734786].
- Found in complexes with one another: AGTR1, FGF5 [PMID 14734786].
- Found in complexes with one another: AGTR1, FGF6 [PMID 14734786].
- Found in complexes with one another: AGTR1, FGF7 [PMID 14734786].
- Found in complexes with one another: AGTR1, FGF8 [PMID 14734786].
- Found in complexes with one another: AGTR1, FGF9 [PMID 14734786].
- Found in complexes with one another: AGTR1, FSHB [PMID 14734786].
- Found in complexes with one another: AGTR1, GAL [PMID 14734786].
- Found in complexes with one another: AGTR1, GAST [PMID 14734786].
- Found in complexes with one another: AGTR1, GCG [PMID 14734786].
- Found in complexes with one another: AGTR1, GDF10 [PMID 14734786].
- Found in complexes with one another: AGTR1, GDF11 [PMID 14734786].
- Found in complexes with one another: AGTR1, GDF2 [PMID 14734786].
- Found in complexes with one another: AGTR1, GDF3 [PMID 14734786].
- Found in complexes with one another: AGTR1, GDF5 [PMID 14734786].
- Found in complexes with one another: AGTR1, GDF6 [PMID 14734786].
- Found in complexes with one another: AGTR1, GDF7 [PMID 14734786].
- Found in complexes with one another: AGTR1, GDF9 [PMID 14734786].
- Found in complexes with one another: AGTR1, GDNF [PMID 14734786].
- Found in complexes with one another: AGTR1, GH1 [PMID 14734786].
- Found in complexes with one another: AGTR1, GHRH [PMID 14734786].
- Found in complexes with one another: AGTR1, GIP [PMID 14734786].
- Found in complexes with one another: AGTR1, GNRH1 [PMID 14734786].
- Found in complexes with one another: AGTR1, GRP [PMID 14734786].
- Found in complexes with one another: AGTR1, HBEGF [PMID 14734786].
- Found in complexes with one another: AGTR1, HGF [PMID 14734786].
- Found in complexes with one another: AGTR1, IFNA1 [PMID 14734786].
- Found in complexes with one another: AGTR1, IFNA10 [PMID 14734786].
- Found in complexes with one another: AGTR1, IFNA13 [PMID 14734786].
- Found in complexes with one another: AGTR1, IFNA14 [PMID 14734786].
- Found in complexes with one another: AGTR1, IFNA16 [PMID 14734786].
- Found in complexes with one another: AGTR1, IFNA17 [PMID 14734786].
- Found in complexes with one another: AGTR1, IFNA2 [PMID 14734786].
- Found in complexes with one another: AGTR1, IFNA21 [PMID 14734786].
- Found in complexes with one another: AGTR1, IFNA4 [PMID 14734786].
- Found in complexes with one another: AGTR1, IFNA5 [PMID 14734786].
- Found in complexes with one another: AGTR1, IFNA6 [PMID 14734786].
- Found in complexes with one another: AGTR1, IFNA7 [PMID 14734786].
- Found in complexes with one another: AGTR1, IFNA8 [PMID 14734786].
- Found in complexes with one another: AGTR1, IFNB1 [PMID 14734786].
- Found in complexes with one another: AGTR1, IFNG [PMID 14734786].
- Found in complexes with one another: AGTR1, IFNW1 [PMID 14734786].
- Found in complexes with one another: AGTR1, IGF1 [PMID 14734786].
- Found in complexes with one another: AGTR1, IGF2 [PMID 14734786].
- Found in complexes with one another: AGTR1, IHH [PMID 14734786].
- Found in complexes with one another: AGTR1, IL10 [PMID 14734786].
- Found in complexes with one another: AGTR1, IL11 [PMID 14734786].
- Found in complexes with one another: AGTR1, IL12A [PMID 14734786].
- Found in complexes with one another: AGTR1, IL12B [PMID 14734786].
- Found in complexes with one another: AGTR1, IL13 [PMID 14734786].
- Found in complexes with one another: AGTR1, IL15 [PMID 14734786].
- Found in complexes with one another: AGTR1, IL16 [PMID 14734786].
- Found in complexes with one another: AGTR1, IL17A [PMID 14734786].
- Found in complexes with one another: AGTR1, IL18 [PMID 14734786].
- Found in complexes with one another: AGTR1, IL1A [PMID 14734786].
- Found in complexes with one another: AGTR1, IL1B [PMID 14734786].
- Found in complexes with one another: AGTR1, IL3 [PMID 14734786].
- Found in complexes with one another: AGTR1, IL4 [PMID 14734786].
- Found in complexes with one another: AGTR1, IL5 [PMID 14734786].
- Found in complexes with one another: AGTR1, IL6 [PMID 14734786].
- Found in complexes with one another: AGTR1, IL7 [PMID 14734786].
- Found in complexes with one another: AGTR1, IL9 [PMID 14734786].
- Found in complexes with one another: AGTR1, INHA [PMID 14734786].
- Found in complexes with one another: AGTR1, INHBA [PMID 14734786].
- Found in complexes with one another: AGTR1, INHBB [PMID 14734786].
- Found in complexes with one another: AGTR1, INHBC [PMID 14734786].
- Found in complexes with one another: AGTR1, INHBE [PMID 14734786].
- Found in complexes with one another: AGTR1, INS [PMID 14734786].
- Found in complexes with one another: AGTR1, JAG1 [PMID 14734786].
- Found in complexes with one another: AGTR1, JAG2 [PMID 14734786].
- Found in complexes with one another: AGTR1, KITLG [PMID 14734786].
- Found in complexes with one another: AGTR1, KNG1 [PMID 14734786].
- Found in complexes with one another: AGTR1, LEP [PMID 14734786].
- Found in complexes with one another: AGTR1, LHB [PMID 14734786].
- Found in complexes with one another: AGTR1, LIF [PMID 14734786].
- Found in complexes with one another: AGTR1, LTA [PMID 14734786].
- Found in complexes with one another: AGTR1, MLN [PMID 14734786].
- Found in complexes with one another: AGTR1, MSTN [PMID 14734786].
- Found in complexes with one another: AGTR1, NDP [PMID 14734786].
- Found in complexes with one another: AGTR1, NGF [PMID 14734786].
- Found in complexes with one another: AGTR1, NODAL [PMID 14734786].
- Found in complexes with one another: AGTR1, NPPA [PMID 14734786].
- Found in complexes with one another: AGTR1, NPY [PMID 14734786].
- Found in complexes with one another: AGTR1, NRG1 [PMID 14734786].
- Found in complexes with one another: AGTR1, NRG2 [PMID 14734786].
- Found in complexes with one another: AGTR1, NRG3 [PMID 14734786].
- Found in complexes with one another: AGTR1, NRG4 [PMID 14734786].
- Found in complexes with one another: AGTR1, NTF3 [PMID 14734786].
- Found in complexes with one another: AGTR1, NTF4 [PMID 14734786].
- Found in complexes with one another: AGTR1, OXT [PMID 14734786].
- Found in complexes with one another: AGTR1, PDGFA [PMID 14734786].
- Found in complexes with one another: AGTR1, PDGFB [PMID 14734786].
- Found in complexes with one another: AGTR1, POMC [PMID 14734786].
- Found in complexes with one another: AGTR1, PPY [PMID 14734786].
- Found in complexes with one another: AGTR1, PRL [PMID 14734786].
- Found in complexes with one another: AGTR1, PRLH [PMID 14734786].
- Found in complexes with one another: AGTR1, PYY [PMID 14734786].
- Found in complexes with one another: AGTR1, SCT [PMID 14734786].
- Found in complexes with one another: AGTR1, SHH [PMID 14734786].
- Found in complexes with one another: AGTR1, SST [PMID 14734786].
- Found in complexes with one another: AGTR1, TAC1 [PMID 14734786].
- Found in complexes with one another: AGTR1, TAC3 [PMID 14734786].
- Found in complexes with one another: AGTR1, TGFA [PMID 14734786].
- Found in complexes with one another: AGTR1, TGFB1 [PMID 14734786].
- Found in complexes with one another: AGTR1, TGFB2 [PMID 14734786].
- Found in complexes with one another: AGTR1, TGFB3 [PMID 14734786].
- Found in complexes with one another: AGTR1, THPO [PMID 14734786].
- Found in complexes with one another: AGTR1, TNF [PMID 14734786].
- Found in complexes with one another: AGTR1, TNFSF10 [PMID 14734786].
- Found in complexes with one another: AGTR1, TRH [PMID 14734786].
- Found in complexes with one another: AGTR1, TSHB [PMID 14734786].
- Found in complexes with one another: AGTR1, TXLNA [PMID 14734786].
- Found in complexes with one another: AGTR1, VEGFA [PMID 14734786].
- Found in complexes with one another: AGTR1, VEGFB [PMID 14734786].
- Found in complexes with one another: AGTR1, VEGFC [PMID 14734786].
- Found in complexes with one another: AGTR1, VEGFD [PMID 14734786].
- Found in complexes with one another: AGTR1, VIP [PMID 14734786].
- Found in complexes with one another: AGTR1, WNT1 [PMID 14734786].
- Found in complexes with one another: AGTR1, WNT10A [PMID 14734786].
- Found in complexes with one another: AGTR1, WNT10B [PMID 14734786].
- Found in complexes with one another: AGTR1, WNT11 [PMID 14734786].
- Found in complexes with one another: AGTR1, WNT16 [PMID 14734786].
- Found in complexes with one another: AGTR1, WNT2 [PMID 14734786].
- Found in complexes with one another: AGTR1, WNT2B [PMID 14734786].
- Found in complexes with one another: AGTR1, WNT3 [PMID 14734786].
- Found in complexes with one another: AGTR1, WNT3A [PMID 14734786].
- Found in complexes with one another: AGTR1, WNT4 [PMID 14734786].
- Found in complexes with one another: AGTR1, WNT5A [PMID 14734786].
- Found in complexes with one another: AGTR1, WNT5B [PMID 14734786].
- Found in complexes with one another: AGTR1, WNT6 [PMID 14734786].
- Found in complexes with one another: AGTR1, WNT7A [PMID 14734786].
- Found in complexes with one another: AGTR1, WNT7B [PMID 14734786].
- Found in complexes with one another: AGTR1, WNT8A [PMID 14734786].
- Found in complexes with one another: AGTR1, WNT8B [PMID 14734786].
- Found in complexes with one another: AGTR1, WNT9A [PMID 14734786].
- Found in complexes with one another: AGTR1, WNT9B [PMID 14734786].
- Found in complexes with one another: AGTR2, GNAQ, GNB3, GNGT2 [PMID 14734786].
- Found in complexes with one another: AGTR2, GNB5 [PMID 14734786].
- Found in complexes with one another: AGT, AGTR2 [PMID 14734786].
- Found in complexes with one another: AGTR2, AREG [PMID 14734786].
- Found in complexes with one another: AGTR2, AVP [PMID 14734786].
- Found in complexes with one another: AGTR2, BDNF [PMID 14734786].
- Found in complexes with one another: AGTR2, BMP10 [PMID 14734786].
- Found in complexes with one another: AGTR2, BMP15 [PMID 14734786].
- Found in complexes with one another: AGTR2, BMP2 [PMID 14734786].
- Found in complexes with one another: AGTR2, BMP3 [PMID 14734786].
- Found in complexes with one another: AGTR2, BMP4 [PMID 14734786].
- Found in complexes with one another: AGTR2, BMP5 [PMID 14734786].
- Found in complexes with one another: AGTR2, BMP6 [PMID 14734786].
- Found in complexes with one another: AGTR2, BMP7 [PMID 14734786].
- Found in complexes with one another: AGTR2, BMP8B [PMID 14734786].
- Found in complexes with one another: AGTR2, BTC [PMID 14734786].
- Found in complexes with one another: AGTR2, CALCA [PMID 14734786].
- Found in complexes with one another: AGTR2, CALCB [PMID 14734786].
- Found in complexes with one another: AGTR2, CCK [PMID 14734786].
- Found in complexes with one another: AGTR2, CD40LG [PMID 14734786].
- Found in complexes with one another: AGTR2, CD80 [PMID 14734786].
- Found in complexes with one another: AGTR2, CD86 [PMID 14734786].
- Found in complexes with one another: AGTR2, CGA [PMID 14734786].
- Found in complexes with one another: AGTR2, CRH [PMID 14734786].
- Found in complexes with one another: AGTR2, CSF2 [PMID 14734786].
- Found in complexes with one another: AGTR2, CSF3 [PMID 14734786].
- Found in complexes with one another: AGTR2, CXCL8 [PMID 14734786].
- Found in complexes with one another: AGTR2, DBI [PMID 14734786].
- Found in complexes with one another: AGTR2, DHH [PMID 14734786].
- Found in complexes with one another: AGTR2, DLL1 [PMID 14734786].
- Found in complexes with one another: AGTR2, DLL3 [PMID 14734786].
- Found in complexes with one another: AGTR2, DLL4 [PMID 14734786].
- Found in complexes with one another: AGTR2, EDN1 [PMID 14734786].